Regulated operon: spoVR
Organism: Bacillus subtilis 168
Source: DBTBS 4.1

Genes
Genes Synonyms Direction Genome position Function COG ID
spoVR
+ 1015647..1017053 COG2719S

Operon evidence: Genome analysis; upstream and downstream gene are on the opposite strand
Reference: Beall B & Moran CP Jr (1994)

Promoters

Binding factor Regulation Location Absolute position Binding seq.(cis-element) Experimental evidence
SigE Promoter -39:+4 1015585..1015627 ACTATCATCTTTTGTCTGGCGGGCTCATACATTATAGATAAGT Beall B & Moran CP Jr (1994): PE RG DB OV

Terminator

Terminator sequence Absolute position Position from stop codon Free energy [kcal/mol] Downstream of
AAAGAGGATGCAGCGTTCTGCATCCTTTTTATTTTCCAGT
     >>>>>>>>    <<<<<<<<
1017060..1017079
7..26
-13.3
spoVR
